COA3: pathway-derived functional interactions
Reactome functional interaction network. Organism: Homo sapiens.

- COA3 acts on [catalysis, same complex, shared input] CMC1, COA1, COX14, COX4I1, COX4I2, COX5A, COX6C, COX7B, COX7C, COX8A, COX8C, MT-CO1, MT-CO2, SMIM20, SURF1, TIMM21.
- COA3 acts on [catalysis, shared input] COX17.
- COA3 acts on [catalysis] COX20, TMEM177.
- COA3 is acted on by [activation] HIGD1A, HIGD2A, RAB5IF.
- COA3 is acted on by [catalysis, same complex] COA5, COQ10A, COQ10B, COX11, COX15, COX16, COX19, SCO1, SCO2.
- COA3 is functionally linked, without direction, to [same reaction] PET100, PET117, PNKD, TACO1, TMEM223.
- COA3 is functionally linked, without direction, to [shared input] COX6A1, COX6A2, COX6B1, COX6B2, COX7A1, COX7A2, COX7A2L, MT-CO3, NDUFA4.